The Bile Acid:Na+ Symporter (BASS) Family (TC 2.A.28)
=====================================================

Transporter Classification Database family. Class 2: Electrochemical Potential-driven Transporters; subclass 2.A: Porters (uniporters, symporters, antiporters). Superfamily: BART Superfamily.

Functionally characterized members of the BASS family catalyze Na :bile acid symport. These systems have been identified in intestinal, liver and kidney tissues of animals, and at least three isoforms are present in a single species such as humans. The BASS family is also called the Solute Carrier Family 10 (Claro da Silva et al. 2013).This family has been reported to have the NhaA fold (Ferrada and Superti-Furga 2022).

A BASS in the apical membrane of the human ileal intestine catalyzes the electrogenic uptake of bile acids with a stoichiometry of bile acid:Na of 1:2. This protein is associated with the 16 kDa subunit c of the vacuolar proton pump (Sun et al., 2004). This may account for its apical location. Thus, the vacuolar proton pump associated apical sorting machinery may be used to sort the apical Na :bile symporter.

Proteins of the BASS family vary in size from about 340 to 480 amino acyl residues and possess 7 to 10 putative transmembrane spanners (TMSs). The bile acid binding site appears to be localized to the last TMS (last 60 residues) (Kramer et al., 2001). The BASS family belongs to the BART superfamily (Mansour et al., 2007) These symporters exhibit broad specificity, taking up a variety of non bile organic compounds as well as taurocholate and other bile salts. Homologues are found in plants, yeast, archaea and bacteria. For example, functionally uncharacterized homologues are present in Synechocystis (292 aas; gbD90911) and Bacillus subtilis (283 aas; spP55190; Z99104). The bacterial homologues exhibit 6-10 putative TMSs. Because the family is represented in widely divergent organisms, it is probably ubiquitous.

The rat liver Na /taurocholate cotransporter is subject to elaborate regulation in response to cyclic AMP and cell swelling (McConkey et al., 2004; Webster et al., 2000). It has two N-terminal, N-linked carbohydrate sites and two Tyr-based basolateral sorting motifs at its carboxyl terminus (YEKI and YKAA). The former targets the protein to the apical membrane in the absence of the latter, but the latter overrides the former, targeting the protein to the basolateral membrane (Sun et al., 2001). The ileal homologue has a 14-residue cytoplasmic tail with a β-turn structure that targets the protein to the apical membrane (Sun et al., 2003).

The human orthologue of the rat Na taurocholate symporter (TC #2.A.28.1.1) (NTCP; SLC10A1) exhibits multiple single nucleotide polymorphisms in populations of European, African, Chinese and Hispanic people (Ho et al., 2004). Four nonsynonymous single nucleotide polymorphisms are associated with significant loss of transport function or change in substrate specificity. One form, found in Chinese Americans does not catalyze bile acid uptake but is normal for estrone sulfate uptake. This transporter is responsible for maintenance of enterohepatic recirculation of bile acids (Ho et al., 2004).

High cholesterol levels greatly increase the risk of cardiovascular disease. About 50 per cent of cholesterol is eliminated from the body by its conversion into bile acids. However, bile acids released from the bile duct are constantly recycled, being reabsorbed in the intestine by the apical sodium-dependent bile acid transporter (ASBT, also known as SLC10A2). It has been shown that plasma cholesterol levels are considerably lowered by specific inhibitors of ASBT. Hu et al. (2011) reported the crystal structure of a bacterial homologue of ASBT from Neisseria meningitidis (ASBT(NM)) at 2.2 Å (3ZUY). ASBT(NM) contains two inverted structural repeats of five transmembrane helices. A core domain of six helices harbours two sodium ions, and the remaining four helices pack in a row to form a flat, 'panel'-like domain. Overall, the architecture of the protein is similar to that of the sodium/proton antiporter NhaA. The ASBT(NM) structure was captured with the substrate taurocholate present, bound between the core and panel domains in a large, inward-facing, hydrophobic cavity. Residues near this cavity have been shown to affect the binding of specific inhibitors of human ASBT.

The SLC10 family includes seven genes containing 1-12 exons that encode proteins in humans with sequence lengths of 348-477 amino acids (Döring et al. 2012). Only three out of seven (i.e.

SLC10A1, SLC10A2, and SLC10A6) show sodium-dependent uptake of organic substrates across the cell membrane. These include the uptake of bile salts, sulfated steroids, sulfated thyroidal hormones, and certain statin drugs by SLC10A1 (Na+-taurocholate cotransporting polypeptide (NTCP; TC# 2..A.28.1.9)), the uptake of bile salts by SLC10A2 (apical sodium-dependent bile acid transporter (ASBT; TC#2.A.28.1.2)), and uptake of sulfated steroids and sulfated taurolithocholate by SLC10A6 (sodium-dependent organic anion transporter (SOAT; TC# 2.A.28.1.4)). Other members of the family are orphan carriers not all localized in the cell membrane. NTCP and ASBT are carriers for bile salts that establish their enterohepatic circulation. Information is available concerning their 2D and 3D membrane topologies, structure-transport relationships, and ligand and sodium-binding sites. The putative 3D structures have been deduced from the crystal structure of a bacterial homolog, ASBT(NM) (Döring et al. 2012). Knowledge about bile acid synthesis, bile acid hormonal functions, and individual members of the family in terms of expression, localization, substrate pattern, and protein topologies with emphasis on the three functional SLC10 carrier members is presented by (Döring et al. 2012).

The generalized transport reaction catalyzed by members of the BASS family is: organic acid (out) + Na+ (out) → organic acid (in) + Na+ (in)